Organism: Nicotiana plumbaginifolia (Leadwort-leaved tobacco) (Tex-Mex tobacco)

Member: Triosephosphate isomerase, cytosolic, UniProt P19118, EC 5.3.1.1
  D-glyceraldehyde 3-phosphate = dihydroxyacetone phosphate [RHEA:18585]
  Location: Cytoplasm
  Evidence for the pathway: by sequence model

Pathway: gluconeogenesis (carbohydrate biosynthesis) in Nicotiana plumbaginifolia (Leadwort-leaved tobacco) (Tex-Mex tobacco).
